MNXR192301: dibenzothiophene sulfone monooxygenase

Reaction: NADH (MNXM10) + FMNH2 (MNXM1107623) + dibenzothiophene 5,5-dioxide (MNXM11362) + O2 (MNXM735438) = FMN (MNXM1364148) + H(+) (MNXM1) + 2'-hydroxybiphenyl-2-sulfinate (MNXM3798) + NAD(+) (MNXM8) + H2O (WATER)
Mass and charge balanced.
Compounds:
- NADH (MNXM10; chebi:57945), C21H27N7O14P2, charge -2, SMILES NC(=O)C1=CN([C@@H]2O[C@H](COP(=O)([O-])OP(=O)([O-])OC[C@H]3O[C@@H](N4C=NC5=C4N=CN=C5N)[C@H](O)[C@@H]3O)[C@@H](O)[C@H]2O)C=CC1
- FMNH2 (MNXM1107623; chebi:57618), C17H21N4O9P, charge -2, SMILES CC1=C(C)C=C2C(=C1)NC1=C(NC(=O)NC1=O)N2C[C@H](O)[C@H](O)[C@H](O)COP(=O)([O-])[O-]
- dibenzothiophene 5,5-dioxide (MNXM11362; chebi:90356), C12H8O2S, charge 0, SMILES O=S1(=O)C2=CC=CC=C2C2=CC=CC=C21
- O2 (MNXM735438; chebi:15379), O2, charge 0, SMILES O=O
- FMN (MNXM1364148; chebi:58210), C17H18N4O9P, charge -3, SMILES CC1=C(C)C=C2C(=C1)N=C1C(=O)[N-]C(=O)N=C1N2C[C@H](O)[C@H](O)[C@H](O)COP(=O)([O-])[O-]
- H(+) (MNXM1; mnx:PROTON), H, charge 1, SMILES [H+]
- 2'-hydroxybiphenyl-2-sulfinate (MNXM3798; chebi:18218), C12H9O3S, charge -1, SMILES O=S([O-])C1=CC=CC=C1C1=CC=CC=C1O
- NAD(+) (MNXM8; chebi:57540), C21H26N7O14P2, charge -1, SMILES NC(=O)C1=CC=C[N+]([C@@H]2O[C@H](COP(=O)([O-])OP(=O)([O-])OC[C@H]3O[C@@H](N4C=NC5=C4N=CN=C5N)[C@H](O)[C@@H]3O)[C@@H](O)[C@H]2O)=C1
- H2O (WATER; mnx:WATER), H2O, charge 0, SMILES [H]O[H]
EC numbers: 1.14.14.22 (dibenzothiophene sulfone monooxygenase)

The same reaction in each source database:
- MetaCyc RXN-20709: dibenzothiophene-5,5-dioxide + dioxygen + FMNH2 + NADH => 2'-hydroxybiphenyl-2-sulfinate + H2O + FMN + NAD+ + H+
- Rhea 12312: dibenzothiophene 5,5-dioxide + FMNH2 + NADH + O2 = 2'-hydroxybiphenyl-2-sulfinate + FMN + NAD(+) + H2O + H(+)
